L-phenylalanine degradation I (aerobic)
Source: HumanCyc, through Pathway Commons. Organism: Homo sapiens.
These relations were computed from reaction records, so a cited paper may support only one of the underlying steps.

Binary relations derived from the pathway's reactions:
L-phenylalanine zwitterion affects PAH [PMID 3298976, 12603331].
(6R)-5,6,7,8-tetrahydrobiopterin is consumed under control of PAH [PMID 3298976].
L-phenylalanine zwitterion is consumed under control of PAH [PMID 3298976, 8889590, 9642259, 21555948].
(6R)-5,6,7,8-tetrahydrobiopterin is used to produce L-tyrosine zwitterion.
L-phenylalanine zwitterion is used to produce L-tyrosine zwitterion [PMID 8889590, 9642259].
PAH controls production of L-tyrosine zwitterion [PMID 3298976, 8889590, 9642259].
(6R)-5,6,7,8-tetrahydrobiopterin reacts with L-phenylalanine zwitterion.

Genes (1): PAH
Small molecules (3): (6R)-5,6,7,8-tetrahydrobiopterin; L-phenylalanine zwitterion; L-tyrosine zwitterion